Saxitoxin
Mus musculus, Comparative Toxicogenomics Database, MeSH D012530

Saxitoxin results in decreased expression of protein:
- Alb, Arpc5l, ATP5FA1, Hnrnpl, Vdac1 (PMID 29228856)

Saxitoxin affects the expression of protein:
- Cfl2, Eno1, RSSA (PMID 29228856)

Saxitoxin affects the activity of protein:
- Abcb1b (PMID 29128272)

Saxitoxin results in increased expression of protein:
- Ywhab (PMID 29228856)

Interactions in context:
- [Thioctic Acid co-treated with Saxitoxin] affects the activity of ABCB1 protein (PMID 29128272)

Effects on cell and tissue processes:
- Saxitoxin results in decreased cardiac muscle cell contraction, in Myocytes, Cardiac, Cells, Cultured (PMID 25479353)
- [Saxitoxin co-treated with Verapamil] results in increased cell death, in Hippocampus, Neurons, Cell Line (PMID 29128272)
- [Thioctic Acid co-treated with Verapamil co-treated with Saxitoxin] results in increased cell death, in Hippocampus, Neurons, Cell Line (PMID 29128272)
- Thioctic Acid inhibits the reaction [[Saxitoxin co-treated with Verapamil] results in increased cell death], in Hippocampus, Neurons, Cell Line (PMID 29128272)
- Saxitoxin inhibits the reaction [[Ouabain co-treated with Veratridine] results in increased positive regulation of cell death], in Neural Stem Cells, Cell Line, Tumor (PMID 25479353)
- Saxitoxin inhibits the reaction [Veratridine results in decreased positive regulation of membrane potential], in Neural Stem Cells, Cell Line, Tumor (PMID 26436198)
- [Thioctic Acid co-treated with Saxitoxin] results in decreased reactive oxygen species biosynthetic process, in Hippocampus, Neurons, Cell Line (PMID 29128272)
